PLK3 signaling events

Organism: Homo sapiens
Source: NCI-Nature Pathway Interaction Database plk3_pathway

Steps (the source gives no order; links and order are inferred where one step's product is used by another):

Step 1
CDC25C → CDC25C {O-phospho-L-serine at 191}
Compartment: cytoplasm
Catalysed by: PLK3
Evidence (PubMed): 14968113
Followed by: step 2

Step 2: Transport
CDC25C {O-phospho-L-serine at 191} [cytoplasm] → CDC25C {O-phospho-L-serine at 191} [nucleus]
Activators (+): the process prophase
Evidence (PubMed): 14968113

Step 3
PLK3 → PLK3 {active, phosphorylated residue}
Catalysed by: ATM {active}
Activators (+): the process DNA damage
Evidence (PubMed): 12242661, 11551930
Followed by: step 4, step 5

Step 4
CHK2 (CHEK2) → CHK2 (CHEK2) {active, phosphorylated residue}
Catalysed by: PLK3 {active, phosphorylated residue}
Evidence (PubMed): 12242661

Step 5
p53 (TP53) → p53 (TP53) {O-phospho-L-serine at 20}
Catalysed by: PLK3 {active, phosphorylated residue}
Evidence (PubMed): 11551930

Step 6: Gene expression
Product: Cyclin E1 (CCNE1)
Activators (+): the process G1 phase of mitotic cell cycle | PLK3
Evidence (PubMed): 17264206

Members (6): ATM, CCNE1, CDC25C, CHEK2, PLK3, TP53